# SIRT4
Type: protein
Organism: Homo sapiens
Identifier: Q9Y6E7
Protein name: NAD-dependent protein lipoamidase sirtuin-4, mitochondrial

Curated causal relations that act on it:
1. ATF2 (Cyclic AMP-dependent transcription factor ATF-2) represses the expression of SIRT4 by transcriptional regulation.
  Evidence (PMID 33861966; Mus musculus, MEF cell): Our data suggest that mTORC1 promotes the binding of the E3 ligase, βTrCP, to CREB2 (Figure 4D), promoting CREB2 degradation by the proteasome (Figure 4E). Here, we show that mTORC1 promotes glutamine anaplerosis by activating glutamate dehydrogenase (GDH). This regulation requires transcriptional repression of SIRT4, the mitochondrial-localized sirtuin that inhibits GDH. Mechanistically, mTORC1 represses SIRT4 by promoting the proteasome-mediated destabilization of cAMP-responsive element binding 2 (CREB2).